Secologanin and strictosidine biosynthesis

Organism: Oryza sativa
Source: Plant Reactome R-OSA-1119438; GO: terpenoid biosynthetic process (GO:0016114)

secologanin and strictosidine biosynthesis
Developed by Gramene.org

Parent pathway: Secondary metabolism

Steps in order:

1. geranyl-PP+H2O->geraniol+diphosphate
Reaction: GPP + H2O → geraniol + PPi
Compartment: cytosol
Geranyl-PP is converted into geraniol by enzymatic activity of an unknown gene product.
Where:
  GPP = geranyl diphosphate
Next: step 2

2. geraniol->10-hydroxygeraniol
Reaction: geraniol → 10-hydroxygeraniol
Compartment: cytosol
Next: step 3

3. 10-hydroxygeraniol->unknown
Reaction: 10-hydroxygeraniol → unknown
Compartment: cytosol
Next: step 4

4. unknown->7-deoxyloganin
Reaction: unknown → 7-deoxyloganin
Compartment: cytosol
Next: step 5

5. 7-deoxyloganin 7-hydroxylase
Reaction: 7-deoxyloganin + NADPH + H+ + O2 → loganin + H2O + NADP+
Compartment: cytosol
7-deoxyloganin is converted into loganin by enzymatic activity of an unknown gene product.
Next: step 6

6. Secologanin synthase
Reaction: O2 + NADPH + H+ + loganin → H2O + NADP+ + secologanin
Compartment: cytosol
Loganin is converted into secologanin by enzymatic activity of an unknown gene product.
Next: step 8

7. Aromatic-L-amino-acid decarboxylase
Reaction: L-Trp → CO2 + tryptamine
Compartment: cytosol
Catalysed by: Tryptophan decarboxylase, aromatic-L-amino-acid decarboxylase activity (EC 4.1.1.28)
L-tryptophan is converted into tryptamine by enzymatic activity of aromatic-L-amino-acid decarboxylase.
Where:
  L-Trp = L-tryptophan zwitterion
  Tryptophan decarboxylase = any of Tryptophan decarboxylase (LOC_OS08G04560.1) (Os08g0140500), Tryptophan decarboxylase (LOC_OS05G43510.1), Tryptophan decarboxylase (LOC_OS01G56380.1) (TYDC), Tryptophan decarboxylase (LOC_OS10G23900.1) (Os10g0380800), Tryptophan decarboxylase (LOC_OS10G26110.1), Tryptophan decarboxylase (LOC_OS08G04540.1) (TDC1), Tryptophan decarboxylase (LOC_OS07G25590.1) (TDC2)
Next: step 8
Leads on, in another pathway, to: tryptamine+H2O+O2->ammonia+indole acetaldehyde+H2O2 (in IAA biosynthesis I); tryptamine+O2+NADPH->N-hydroxyl-tryptamine+H2O+NADP+ (in IAA biosynthesis I); tryptamine+NAD(P)H+H++O2->serotonin+NAD(P)++H2 (in Hydroxycinnamic acid serotonin amides biosynthesis)

8. Strictosidine synthase
Reaction: tryptamine + secologanin → strictosidine + H2O
Compartment: cytosol
Catalysed by: strictosidine synthase, strictosidine synthase activity (EC 3.5.99.13)
Secologanin is combined with tryptamine by enzymatic activity of strictosidine synthase to yield strictosidine.
Where:
  strictosidine = 3alpha(S)-strictosidine
  strictosidine synthase = any of strictosidine synthase 1 precursor (LOC_OS07G35990.1), strictosidine synthase (LOC_OS09G20810.1), strictosidine synthase (LOC_OS11G04660.1), SMP-30/Gluconolaconase/LRE-like region containing protein//strictosidine synthase (LOC_OS06G41830.1), strictosidine synthase 1 precursor (LOC_OS01G50330.1), strictosidine synthase (LOC_OS09G20700.1), strictosidine synthase 1 precursor (LOC_OS07G36040.1), SMP-30/Gluconolaconase/LRE-like region containing protein//strictosidine synthase (LOC_OS07G36060.1), strictosidine synthase (LOC_OS08G07810.1) (Os08g0175000), strictosidine synthase (LOC_OS10G39710.1), SMP-30/Gluconolaconase/LRE-like region containing protein//strictosidine synthase (LOC_OS06G41820.1), SMP-30/Gluconolaconase/LRE-like region containing protein//strictosidine synthase (LOC_OS06G41850.1) (Os06g0623700), strictosidine synthase (LOC_OS03G53950.1), strictosidine synthase 1 precursor (LOC_OS09G20720.1), SMP-30/Gluconolaconase/LRE-like region containing protein (LOC_OS09G20684.1) (LOC4346902), strictosidine synthase (LOC_OS03G15710.1) (Os03g0263600), SMP-30/Gluconolaconase/LRE-like region containing protein (LOC_OS08G34330.1) (Os08g0442200), strictosidine synthase (LOC_OS07G42250.1) (Os07g0614000), strictosidine synthase (LOC_OS12G04424.1) (Os12g0138800), SMP-30/Gluconolaconase/LRE-like region containing protein (LOC_OS07G35970.1) (Os07g0543600)

Members (27): LOC4346902, LOC_OS01G50330.1, LOC_OS03G53950, LOC_OS05G43510, LOC_OS06G41820, LOC_OS06G41830, LOC_OS07G35990, LOC_OS07G36040, LOC_OS07G36060, LOC_OS09G20700, LOC_OS09G20720.1, LOC_OS09G20810, LOC_OS10G39710, LOC_Os10g26110, LOC_Os11g04660, Os03g0263600, Os06g0623700, Os07g0543600, Os07g0614000, Os08g0140500, Os08g0175000, Os08g0442200, Os10g0380800, Os12g0138800, TDC1, TDC2, TYDC